EXOSC9 (Homo sapiens): relations recorded in Comparative Toxicogenomics Database
This database curates links between chemicals and genes. Its gene-to-gene pairs are inferred by rule, often only because both genes are linked to the same chemical, so the cited papers may not show a direct effect.

EXOSC9 has its expression controlled by ESR1 [PMID 18310284]; ESR2 [PMID 18310284]; FGF2 [PMID 37664457].
EXOSC9 is affected by 2-methylcholine [PMID 21179406]; 3-methylcholanthrene [PMID 20348232]; CGP 52608 [PMID 28238834]; Cuprizon [PMID 34122009]; FR900359 [PMID 37730182]; benzatropine [PMID 34122009]; benzo[a]pyrene [PMID 27901495]; benzo[a]pyrene diol epoxide I [PMID 20382639, 26238291]; bis(2-chloroethyl) sulfide [PMID 25102026]; bisphenol A [PMID 29275510]; calcitriol [PMID 21592394]; carbamazepine [PMID 25979313]; cobalt dichloride [PMID 19376846]; coumestrol [PMID 18310284]; cyclosporin A [PMID 25562108]; dicrotophos [PMID 28302478]; hexadecanoic acid [PMID 28073184]; hydrogen peroxide [PMID 20044591]; ivermectin [PMID 32959892]; methyl methanesulfonate [PMID 23649840, 26011545]; piroxicam [PMID 21858171]; quercetin [PMID 21632981]; ribonucleotide; sunitinib [PMID 31533062]; testosterone [PMID 21592394].
EXOSC9 is affected by urethane [PMID 28818685]; valproic acid [PMID 29154799].
EXOSC9 is in a complex with AHR; RORA.